MNXR204869: reaction in the MetaNetX namespace

Reaction: UDP (MNXM1102128) + keratan sulfate II biosynthesis, precursor 7 (MNXM1560644) + H(+) (MNXM1) = UDP-alpha-D-galactose (MNXM1104754) + keratan sulfate II biosynthesis, precursor 6 (MNXM1560643)
Mass and charge balanced.
Compounds:
- UDP (MNXM1102128; chebi:58223), C9H11N2O12P2, charge -3, SMILES O=C1C=CN([C@@H]2O[C@H](COP(=O)([O-])OP(=O)([O-])[O-])[C@@H](O)[C@H]2O)C(=O)N1
- keratan sulfate II biosynthesis, precursor 7 (MNXM1560644; vmhM:ksii_core2_pre7), C70H110N6O54S, charge -6, SMILES CC([O-])=N[C@@H]1[C@H](OC2[C@@H](CO)O[C@H](OC3[C@@H](CO)OC(OC[C@H](N)C(=O)[O-])[C@H](N=C(C)[O-])[C@H]3O)[C@H](O)[C@H]2O)O[C@@H](CO)[C@H](O[C@]2(C(=O)O)C[C@H](O)[C@@H](N=C(C)[O-])[C@H]([C@H](OC3O[C@H](CO)[C@H](OC4O[C@@H](CO)[C@H](OC5O[C@H](CO)[C@H](O[C@@H]6O[C@@H](CO)[C@H](OS(=O)(=O)O[C@H]7O[C@H](CO)[C@H](O)[C@H](O)[C@H]7O)[C@@H](O)[C@@H]6N=C(C)[O-])[C@H](O)[C@H]5O)[C@@H](O)[C@@H]4N=C(C)[O-])[C@H](O)[C@H]3O)[C@H](O)CO)O2)[C@H]1O
- H(+) (MNXM1; mnx:PROTON), H, charge 1, SMILES [H+]
- UDP-alpha-D-galactose (MNXM1104754; chebi:66914), C15H22N2O17P2, charge -2, SMILES O=C1C=CN([C@@H]2O[C@H](COP(=O)([O-])OP(=O)([O-])O[C@H]3O[C@H](CO)[C@H](O)[C@H](O)[C@H]3O)[C@@H](O)[C@H]2O)C(=O)N1
- keratan sulfate II biosynthesis, precursor 6 (MNXM1560643; vmhM:ksii_core2_pre6), C64H100N6O49S, charge -6, SMILES CC([O-])=N[C@@H]1[C@H](OC2[C@@H](CO)O[C@H](OC3[C@@H](CO)OC(OC[C@H](N)C(=O)[O-])[C@H](N=C(C)[O-])[C@H]3O)[C@H](O)[C@H]2O)O[C@@H](CO)[C@H](O[C@]2(C(=O)O)C[C@H](O)[C@@H](N=C(C)[O-])[C@H]([C@H](OC3O[C@H](CO)[C@H](OC4O[C@@H](CO)[C@H](OC5O[C@H](CO)[C@H](O[C@@H]6O[C@@H](CO)[C@H](OS(=O)(=O)O)[C@@H](O)[C@@H]6N=C(C)[O-])[C@H](O)[C@H]5O)[C@@H](O)[C@@H]4N=C(C)[O-])[C@H](O)[C@H]3O)[C@H](O)CO)O2)[C@H]1O

The same reaction in each source database:
- VMH G14T4g: UDP-D-galactose(2-) + keratan sulfate II biosynthesis, precursor 6 => h + UDP + keratan sulfate II biosynthesis, precursor 7
